Organism: Mycobacterium flavescens PYR-GCK
Source: RegPrecise 3
Regulator type: RNA regulatory element
Size: 1 genes in 1 operons
Method: comparative genomics reconstruction; positions are relative to the first gene's start codon

Regulated operons:
Operon ileS
  Element: TCCATCGGCGTCGAT... at -208 (score 19.1)
  ileS (Mflv_3644): Isoleucyl-tRNA synthetase (EC 6.1.1.5)

Regulon: T-box(Ile) regulon
Biological process: Amino acid metabolism
Effector: Ile-tRNA
Regulator family: RF00230
Regulog: T-box(Ile) - Mycobacteriaceae
